Pathway figure: Constructed gene-metabolite network
Paper: CYP1B1, VEGFA, BCL2, and CDKN1A Affect the Development of Chronic Obstructive Pulmonary Disease. Danlei Yang, et al. Int J Chron Obstruct Pulmon Dis. 2020;15:167-175. PMC6986178, F4

Caption: Constructed gene-metabolite network. The red, purple, blue, and orange circles and the green inverted triangle represent the pathway, module, enzyme, reaction, and disease metabolite, respectively.
